iSFxv_1172: Cofactor and Prosthetic Group Biosynthesis (part 1 of 2)
Organism: Shigella flexneri 2002017
216 reactions and 171 genes.

1. Acyl-carrier protein synthase, EC 2.7.8.7
   Apoprotein + CoA => Acyl carrier protein + H+ + Adenosine 3',5'-bisphosphate  (cytosol)
   Genes: acpT [SFxv_3809] or acpS [SFxv_2882]

2. 4-amino-4-deoxychorismate synthase, EC 2.6.1.85
   Chorismate + L-Glutamine => 4-amino-4-deoxychorismate + L-Glutamate  (cytosol)
   Genes: pabA [SFxv_3690] and pabB [SFxv_1603]

3. 4-aminobenzoate synthase, EC 4.1.3.38
   4-amino-4-deoxychorismate => 4-Aminobenzoate + H+ + Pyruvate  (cytosol)
   Genes: pabC [SFxv_1252]

4. Dihydropteroate synthase, EC 2.5.1.15
   4-Aminobenzoate + 6-hydroxymethyl-dihydropterin pyrophosphate => Dihydropteroate + Diphosphate  (cytosol)
   Genes: folP [SFxv_3530]

5. Dihydrofolate synthase, EC 6.3.2.12, 6.3.2.17
   ATP + Dihydropteroate + L-Glutamate => ADP + 7,8-Dihydrofolate + H+ + Phosphate  (cytosol)
   Genes: folC [SFxv_2636]

6. Dihydrofolate reductase, EC 1.5.1.3
   7,8-Dihydrofolate + H+ + NADPH <=> NADP+ + 5,6,7,8-Tetrahydrofolate  (cytosol)
   Genes: folM [SFxv_1823] or folA [SFxv_0047]

7. 1-deoxy-D-xylulose 5-phosphate synthase, EC 2.2.1.7
   Glyceraldehyde 3-phosphate + H+ + Pyruvate => CO2 + 1-deoxy-D-xylulose 5-phosphate  (cytosol)
   Genes: dxs [SFxv_0397]

8. 1-deoxy-D-xylulose reductoisomerase, EC 1.1.1.267
   1-deoxy-D-xylulose 5-phosphate + H+ + NADPH => 2-C-methyl-D-erythritol 4-phosphate + NADP+  (cytosol)
   Genes: dxr [SFxv_0173]

9. 2-C-methyl-D-erythritol 4-phosphate cytidylyltransferase, EC 2.7.7.60
   2-C-methyl-D-erythritol 4-phosphate + CTP + H+ => 4-(cytidine 5'-diphospho)-2-C-methyl-D-erythritol + Diphosphate  (cytosol)
   Genes: ispD [SFxv_3038]

10. 4-(cytidine 5'-diphospho)-2-C-methyl-D-erythritol kinase, EC 2.7.1.148
   4-(cytidine 5'-diphospho)-2-C-methyl-D-erythritol + ATP => 2-phospho-4-(cytidine 5'-diphospho)-2-C-methyl-D-erythritol + ADP + H+  (cytosol)
   Genes: ispE [SFxv_1383]

11. 2-C-methyl-D-erythritol 2,4-cyclodiphosphate synthase, EC 4.6.1.12
   2-phospho-4-(cytidine 5'-diphospho)-2-C-methyl-D-erythritol => 2-C-methyl-D-erythritol 2,4-cyclodiphosphate + CMP  (cytosol)
   Genes: ispF [SFxv_3037]

12. 2C-methyl-D-erythritol 2,4 cyclodiphosphate dehydratase
   2-C-methyl-D-erythritol 2,4-cyclodiphosphate + 2 Flavodoxin reduced + H+ => 2 Flavodoxin semi oxidized + 1-hydroxy-2-methyl-2-(E)-butenyl 4-diphosphate + H2O  (cytosol)
   Genes: (fldB [SFxv_3160] and ispG [SFxv_2816]) or (fldA [SFxv_0671] and ispG [SFxv_2816])

13. 1-hydroxy-2-methyl-2-(E)-butenyl 4-diphosphate reductase (dmpp), EC 1.17.1.2
   1-hydroxy-2-methyl-2-(E)-butenyl 4-diphosphate + H+ + NADH => Dimethylallyl diphosphate + H2O + NAD+  (cytosol)
   Genes: ispH [SFxv_0027]

14. Dimethylallyltranstransferase, EC 2.5.1.1
   Dimethylallyl diphosphate + Isopentenyl diphosphate => Geranyl diphosphate + Diphosphate  (cytosol)
   Genes: ispA [SFxv_0398]

15. Geranyltranstransferase, EC 2.5.1.10
   Geranyl diphosphate + Isopentenyl diphosphate => Farnesyl diphosphate + Diphosphate  (cytosol)
   Genes: ispA [SFxv_0398]

16. Heme O synthase, EC 2.5.1.-
   Farnesyl diphosphate + H2O + Protoheme => Heme O + Diphosphate  (cytosol)
   Genes: cyoE [SFxv_0410]

17. Octaprenyl pyrophosphate synthase, EC 2.5.1.90
   Farnesyl diphosphate + 5 Isopentenyl diphosphate => All-trans-Octaprenyl diphosphate + 5 Diphosphate  (cytosol)
   Genes: ispB [SFxv_3540]

18. 1,4-dihydroxy-2-naphthoate octaprenyltransferase, EC 2.5.1.74
   1,4-Dihydroxy-2-naphthoate + H+ + All-trans-Octaprenyl diphosphate => 2-Demethylmenaquinol 8 + CO2 + Diphosphate  (cytosol)
   Genes: menA [SFxv_4368]

19. S-adenosylmethione:2-demthylmenaquinole methyltransferase (menaquinone 8), EC 2.1.1.163
   2-Demethylmenaquinol 8 + S-Adenosyl-L-methionine => S-Adenosyl-L-homocysteine + H+ + Menaquinol 8  (cytosol)
   Genes: ubiE [SFxv_4263]

20. Hydroxybenzoate octaprenyltransferase, EC 2.5.1.39
   4-Hydroxybenzoate + All-trans-Octaprenyl diphosphate => 3-Octaprenyl-4-hydroxybenzoate + Diphosphate  (cytosol)
   Genes: ubiA [SFxv_4541]

21. Octaprenyl-hydroxybenzoate decarboxylase, EC 4.1.1.98
   3-Octaprenyl-4-hydroxybenzoate + H+ => 2-Octaprenylphenol + CO2  (cytosol)
   Genes: ubiD [SFxv_4272] and ubiX [SFxv_2632]

22. 2-Octaprenylphenol hydroxylase
   2-Octaprenylphenol + 0.5 O2 => 2-Octaprenyl-6-hydroxyphenol  (cytosol)
   Genes: ubiB [SFxv_4266]

23. 2-octaprenyl-6-hydroxyphenol methylase, EC 2.1.1.222
   2-Octaprenyl-6-hydroxyphenol + S-Adenosyl-L-methionine => 2-Octaprenyl-6-methoxyphenol + S-Adenosyl-L-homocysteine + H+  (cytosol)
   Genes: ubiG [SFxv_2550]

24. 2-octaprenyl-6-methoxyphenol hydroxylase
   2-Octaprenyl-6-methoxyphenol + 0.5 O2 => 2-Octaprenyl-6-methoxy-1,4-benzoquinol  (cytosol)
   Genes: ubiH [SFxv_3172]

25. 2-Octaprenyl-6-methoxy-benzoquinol methylase, EC 2.1.1.201
   2-Octaprenyl-6-methoxy-1,4-benzoquinol + S-Adenosyl-L-methionine => 2-Octaprenyl-3-methyl-6-methoxy- 1,4-benzoquinol + S-Adenosyl-L-homocysteine + H+  (cytosol)
   Genes: ubiE [SFxv_4263]

26. 2-Octaprenyl-3-methyl-6-methoxy-1,4-benzoquinol hydroxylase
   2-Octaprenyl-3-methyl-6-methoxy- 1,4-benzoquinol + 0.5 O2 => 2-Octaprenyl-3-methyl-5-hydroxy-6-methoxy-1,4-benzoquinol  (cytosol)
   Genes: ubiF [SFxv_0686]

27. 3-Dimethylubiquinonol 3-methyltransferase, EC 2.1.1.64
   2-Octaprenyl-3-methyl-5-hydroxy-6-methoxy-1,4-benzoquinol + S-Adenosyl-L-methionine => S-Adenosyl-L-homocysteine + H+ + Ubiquinol-8  (cytosol)
   Genes: ubiG [SFxv_2550]

28. 2-Octaprenyl-3-methyl-6-methoxy-1,4-benzoquinol hydroxylase (anaerobic)
   2-Octaprenyl-3-methyl-6-methoxy- 1,4-benzoquinol + 2 ATP + 3 H2O + NAD+ => 2-Octaprenyl-3-methyl-5-hydroxy-6-methoxy-1,4-benzoquinol + 2 ADP + 3 H+ + NADH + 2 Phosphate  (cytosol)

29. 2-octaprenyl-6-methoxyphenol hydroxylase (anaerobic)
   2-Octaprenyl-6-methoxyphenol + 2 ATP + 3 H2O + NAD+ => 2-Octaprenyl-6-methoxy-1,4-benzoquinol + 2 ADP + 3 H+ + NADH + 2 Phosphate  (cytosol)

30. 2-Octaprenylphenol hydroxylase (anaerobic)
   2-Octaprenylphenol + 2 ATP + 3 H2O + NAD+ => 2-Octaprenyl-6-hydroxyphenol + 2 ADP + 3 H+ + NADH + 2 Phosphate  (cytosol)

31. Undecaprenyl diphosphate synthase, EC 2.5.1.31
   Farnesyl diphosphate + 8 Isopentenyl diphosphate => 8 Diphosphate + Undecaprenyl diphosphate  (cytosol)
   Genes: ispU [SFxv_0174]

32. Isopentenyl-diphosphate D-isomerase, EC 5.3.3.2
   Isopentenyl diphosphate <=> Dimethylallyl diphosphate  (cytosol)
   Genes: idi [SFxv_3153]

33. 1-hydroxy-2-methyl-2-(E)-butenyl 4-diphosphate reductase (ipdp), EC 1.17.1.2
   1-hydroxy-2-methyl-2-(E)-butenyl 4-diphosphate + H+ + NADH => H2O + Isopentenyl diphosphate + NAD+  (cytosol)
   Genes: ispH [SFxv_0027]

34. 2C-methyl-D-erythritol 2,4 cyclodiphosphate dehydratase
   2-C-methyl-D-erythritol 2,4-cyclodiphosphate + NADH => 1-hydroxy-2-methyl-2-(E)-butenyl 4-diphosphate + H2O + NAD+  (cytosol)
   Genes: ispG [SFxv_2816]

35. Pyridoxine 5'-phosphate synthase
   1-deoxy-D-xylulose 5-phosphate + NAD+ + O-Phospho-4-hydroxy-L-threonine => CO2 + 2 H2O + H+ + NADH + Pyridoxine 5'-phosphate + Phosphate  (cytosol)
   Genes: pdxA [SFxv_0051] and pdxJ [SFxv_2883]

36. Pyridoxine 5'-phosphate oxidase (anaerboic
   NAD+ + Pyridoxine 5'-phosphate => H+ + NADH + Pyridoxal 5'-phosphate  (cytosol)

37. D-alanine transaminase
   D-Alanine + Pyridoxal 5'-phosphate => Pyridoxamine 5'-phosphate + Pyruvate  (cytosol)
   Genes: glyA [SFxv_2854] or ltaE [SFxv_0894]

38. Hypothetical enyme, EC 3.1.3.74
   H2O + Pyridoxamine 5'-phosphate => Phosphate + Pyridoxamine  (cytosol)

39. Pyridoxamine kinase, EC 2.7.1.35
   ATP + Pyridoxamine => ADP + H+ + Pyridoxamine 5'-phosphate  (cytosol)
   Genes: pdxK [SFxv_2722]

40. Pyridoxamine 5'-phosphate oxidase, EC 1.4.3.5
   H2O + O2 + Pyridoxamine 5'-phosphate => Hydrogen peroxide + Ammonium + Pyridoxal 5'-phosphate  (cytosol)
   Genes: pdxH [SFxv_1865]

41. Alanine transaminase
   L-Alanine + Pyridoxal 5'-phosphate => Pyridoxamine 5'-phosphate + Pyruvate  (cytosol)
   Genes: ltaE [SFxv_0894] or glyA [SFxv_2854]

42. Pyridoxal 5-phosphate phosphatase, EC 3.1.3.74
   H2O + Pyridoxal 5'-phosphate => Phosphate + Pyridoxal  (cytosol)
   Genes: cof [SFxv_0434] or yigL [SFxv_4255] or ybhA [SFxv_0594]

43. Pyridoxal kinase, EC 2.7.1.35
   ATP + Pyridoxal => ADP + H+ + Pyridoxal 5'-phosphate  (cytosol)
   Genes: pdxY [SFxv_1863] or pdxK [SFxv_2722]

44. Pyridoxine 5'-phosphate oxidase, EC 1.4.3.5
   O2 + Pyridoxine 5'-phosphate => Hydrogen peroxide + Pyridoxal 5'-phosphate  (cytosol)
   Genes: pdxH [SFxv_1865]

45. Pyridoxine 5-phosphate phosphatase, EC 3.1.3.74
   H2O + Pyridoxine 5'-phosphate => Phosphate + Pyridoxine  (cytosol)
   Genes: ybhA [SFxv_0594]

46. Pyridoxine kinase, EC 2.7.1.35
   ATP + Pyridoxine => ADP + H+ + Pyridoxine 5'-phosphate  (cytosol)
   Genes: pdxK [SFxv_2722]

47. Thiazole phosphate synthesis
   ATP + Dehydroglycine + 1-deoxy-D-xylulose 5-phosphate + H+ + IscS with bound sulfur + NADPH => 4-Methyl-5-(2-phosphoethyl)-thiazole + AMP + CO2 + 2 H2O + IscS sulfur acceptor protein + NADP+ + Diphosphate  (cytosol)
   Genes: iscS [SFxv_2833] and thiF [SFxv_4431] and thiH [SFxv_4429] and thiI [SFxv_0400] and thiS

48. Thiamine-phosphate diphosphorylase, EC 2.5.1.3
   2-Methyl-4-amino-5-hydroxymethylpyrimidine diphosphate + 4-Methyl-5-(2-phosphoethyl)-thiazole + H+ => Diphosphate + Thiamin monophosphate  (cytosol)
   Genes: thiE [SFxv_4432]

49. Thiamine-phosphate kinase, EC 2.7.4.16
   ATP + Thiamin monophosphate => ADP + Thiamine diphosphate  (cytosol)
   Genes: thiL [SFxv_0394]

50. Thiamin pyrophosphatase, EC 3.6.1.-, 3.6.1.15
   H2O + Thiamine diphosphate => H+ + Phosphate + Thiamin monophosphate  (cytosol)
   Genes: nudJ [SFxv_1314]

51. ThDP adenylyl transferase, EC 2.7.7
   ADP + H+ + Thiamine diphosphate => Adenosine thiamine triphosphate + Phosphate  (cytosol)

52. ISC Cysteine desulfuration
   L-Cysteine + IscS sulfur acceptor protein => L-Alanine + IscS with bound sulfur  (cytosol)
   Genes: iscS [SFxv_2833]

53. 8-amino-7-oxononanoate synthase, EC 2.3.1.47
   L-Alanine + Pimeloyl-[acyl-carrier protein] => 8-Amino-7-oxononanoate + Acyl carrier protein + CO2  (cytosol)
   Genes: bioF [SFxv_0791]

54. Adenosylmethionine-8-amino-7-oxononanoate transaminase, EC 2.6.1.62
   8-Amino-7-oxononanoate + S-Adenosyl-L-methionine <=> S-Adenosyl-4-methylthio-2-oxobutanoate + 7,8-Diaminononanoate  (cytosol)
   Genes: bioA [SFxv_0790]

55. Dethiobiotin synthase, EC 6.3.3.3
   ATP + CO2 + 7,8-Diaminononanoate => ADP + Dethiobiotin + 3 H+ + Phosphate  (cytosol)
   Genes: bioD [SFxv_0793]

56. Biotin synthase
   [2Fe-2S] iron-sulfur cluster + S-Adenosyl-L-methionine + Dethiobiotin => [2Fe-1S] desulfurated iron-sulfur cluster + Biotin + 5'-Deoxyadenosine + H+ + L-Methionine  (cytosol)
   Genes: bioB [SFxv_0789]

57. ISC [2Fe-2S] regeneration
   [2Fe-1S] desulfurated iron-sulfur cluster + IscS with bound sulfur + IscU scaffold protein => 4 H+ + IscS sulfur acceptor protein + IscU with bound [2Fe-2S] cluster  (cytosol)
   Genes: iscS [SFxv_2833] and iscU [SFxv_2832]

58. ISC [2Fe-2S] Transfer
   4 H+ + IscU with bound [2Fe-2S] cluster => [2Fe-2S] iron-sulfur cluster + IscU scaffold protein  (cytosol)
   Genes: iscA [SFxv_2831] and iscU [SFxv_2832]

59. ISC [2Fe-2S] Synthesis
   FADH2 + 2 Fe2+ + 2 IscS with bound sulfur + IscU scaffold protein => FAD + 6 H+ + 2 IscS sulfur acceptor protein + IscU with bound [2Fe-2S] cluster  (cytosol)
   Genes: cyaY [SFxv_4227] and iscS [SFxv_2833] and iscU [SFxv_2832]

60. ISC [2Fe-2S] Synthesis II
   FADH2 + 2 Fe2+ + 2 IscS with bound sulfur + IscU with bound [2Fe-2S] cluster => FAD + 6 H+ + 2 IscS sulfur acceptor protein + IscU with two bound [2Fe-2S] clusters  (cytosol)
   Genes: cyaY [SFxv_4227] and iscS [SFxv_2833] and iscU [SFxv_2832]

61. ISC [4Fe-4S] Reduction
   FADH2 + 2 H+ + IscU with two bound [2Fe-2S] clusters => FAD + IscU with bound [4Fe-4S] cluster  (cytosol)
   Genes: iscU [SFxv_2832]

62. ISC [4Fe-4S] Transfer
   4 H+ + IscU with bound [4Fe-4S] cluster => [4Fe-4S] iron-sulfur cluster + IscU scaffold protein  (cytosol)
   Genes: iscA [SFxv_2831] and iscU [SFxv_2832]

63. Iron-sulfur cluster damage (peroxide, spontaneous)
   2 [4Fe-4S] iron-sulfur cluster + Hydrogen peroxide + 2 H+ => 2 [3Fe-4S] damaged iron-sulfur cluster + 2 Iron (Fe3+) + 2 H2O  (cytosol)
   Genes: none (spontaneous)

64. Iron-sulfur cluster repair
   [3Fe-4S] damaged iron-sulfur cluster + Fe2+ => [4Fe-4S] iron-sulfur cluster  (cytosol)
   Genes: ytfE [SFxv_4666]

65. Iron-sulfur cluster damage (nitrous oxide, spontaneous)
   2 [4Fe-4S] iron-sulfur cluster + 2 H+ + 2 Nitric oxide => 2 [3Fe-4S] damaged iron-sulfur cluster + 2 Iron (Fe3+) + H2O + Nitrous oxide  (cytosol)
   Genes: none (spontaneous)

66. Fe(III) reduction
   FADH2 + 2 Iron (Fe3+) => FAD + 2 Fe2+ + 2 H+  (cytosol)
   Genes: fre [SFxv_4273]

67. Ferrochelatase, EC 4.99.1.1
   Fe2+ + Protoporphyrin => 2 H+ + Protoheme  (cytosol)
   Genes: hemH [SFxv_0465]

68. SUF [2Fe-2S] Synthesis
   ATP + FADH2 + 2 Fe2+ + H2O + SufBCD scaffold complex + 2 SufSE with bound sulfur => ADP + FAD + 7 H+ + Phosphate + SufBCD with bound [2Fe-2S] cluster + 2 SufSE sulfur acceptor complex  (cytosol)
   Genes: cyaY [SFxv_4227] and sufB [SFxv_1920] and sufC [SFxv_1919] and sufD [SFxv_1918] and sufE [SFxv_1916] and sufS [SFxv_1917]

69. SUF [2Fe-2S] Synthesis II
   ATP + FADH2 + 2 Fe2+ + H2O + SufBCD with bound [2Fe-2S] cluster + 2 SufSE with bound sulfur => ADP + FAD + 7 H+ + Phosphate + SufBCD with two bound [2Fe-2S] clusters + 2 SufSE sulfur acceptor complex  (cytosol)
   Genes: cyaY [SFxv_4227] and sufB [SFxv_1920] and sufC [SFxv_1919] and sufD [SFxv_1918] and sufE [SFxv_1916] and sufS [SFxv_1917]

70. SUF [4Fe-4S] Reduction
   FADH2 + 2 H+ + SufBCD with two bound [2Fe-2S] clusters => FAD + SufBCD with bound [4Fe-4S] cluster  (cytosol)
   Genes: sufB [SFxv_1920] and sufC [SFxv_1919] and sufD [SFxv_1918]

71. SUF [4Fe-4S] Transfer
   4 H+ + SufBCD with bound [4Fe-4S] cluster => [4Fe-4S] iron-sulfur cluster + SufBCD scaffold complex  (cytosol)
   Genes: sufA [SFxv_1921] and sufB [SFxv_1920] and sufC [SFxv_1919] and sufD [SFxv_1918]

72. Lipoate synthase
   [4Fe-4S] iron-sulfur cluster + 2 S-Adenosyl-L-methionine + H+ + NAD+ + Octanoate (protein bound) => [2Fe-2S] iron-sulfur cluster + 2 5'-Deoxyadenosine + 2 Fe2+ + Lipoate (protein bound) + 2 L-Methionine + NADH  (cytosol)
   Genes: lipA [SFxv_0720]

73. 5'-deoxyadenosine nuclosidase
   5'-Deoxyadenosine + H2O => 5'-deoxyribose + Adenine  (cytosol)
   Genes: mtn [SFxv_0159]

74. Sirohydrochlorin ferrochelatase, EC 4.99.1.4
   Fe2+ + Sirohydrochlorin => 3 H+ + Siroheme  (cytosol)
   Genes: cysG [SFxv_3698]

75. SUF [2Fe-2S] regeneration
   [2Fe-1S] desulfurated iron-sulfur cluster + ATP + H2O + SufBCD scaffold complex + SufSE with bound sulfur => ADP + 5 H+ + Phosphate + SufBCD with bound [2Fe-2S] cluster + SufSE sulfur acceptor complex  (cytosol)
   Genes: sufB [SFxv_1920] and sufC [SFxv_1919] and sufD [SFxv_1918] and sufE [SFxv_1916] and sufS [SFxv_1917]

76. SUF [2Fe-2S] Transfer
   4 H+ + SufBCD with bound [2Fe-2S] cluster => [2Fe-2S] iron-sulfur cluster + SufBCD scaffold complex  (cytosol)
   Genes: sufA [SFxv_1921] and sufB [SFxv_1920] and sufC [SFxv_1919] and sufD [SFxv_1918]

77. SUF Cysteine desulfuration
   L-Cysteine + SufSE sulfur acceptor complex => L-Alanine + SufSE with bound sulfur  (cytosol)
   Genes: sufE [SFxv_1916] and sufS [SFxv_1917]

78. MoaD sulfuration (nadh, assumed)
   IscS with bound sulfur + MoaD Protein with bound AMP + NADH => AMP + IscS sulfur acceptor protein + MoaD Protein with thiocarboxylate + NAD+  (cytosol)
   Genes: iscS [SFxv_2833] and moaD [SFxv_0800]

79. Molybdopterin synthase
   Cyclic pyranopterin monophosphate + Copper + 2 MoaD Protein with thiocarboxylate => 5 H+ + 2 MoaD Protein with carboxylate + Molybdopterin  (cytosol)
   Genes: moaD [SFxv_0800] and moaE [SFxv_0801]

80. Molybdopterin synthase sulfurylase
   ATP + H+ + MoaD Protein with carboxylate => MoaD Protein with bound AMP + Diphosphate  (cytosol)
   Genes: moeB [SFxv_0846]

81. Molybdopterin adenylyltransferase, EC 2.7.7.75
   ATP + H+ + Molybdopterin => Adenylated molybdopterin + Diphosphate  (cytosol)
   Genes: mog [SFxv_0008]

82. Tungsten bispterin cofactor synthase
   Adenylated molybdopterin + Tungsten binding cofactor => AMP + Tungsten bispterin cofactor + Copper  (cytosol)
   Genes: moeA [SFxv_0847]

83. Tungsten bispterin guanine dinucleotide synthase (single GDP)
   Tungsten bispterin cofactor + GTP + H+ => Tungsten bispterin cofactor mono-guanine dinucleotide + Diphosphate  (cytosol)
   Genes: mobA [SFxv_4283] or (mobA [SFxv_4283] and mobB [SFxv_4282])

84. Tungsten bispterin guanine dinucleotide synthase
   Tungsten bispterin cofactor mono-guanine dinucleotide + GTP + H+ => Tungsten bispterin cofactor guanine dinucleotide + Diphosphate  (cytosol)
   Genes: mobA [SFxv_4283] or (mobA [SFxv_4283] and mobB [SFxv_4282])

85. Bis-molybdenum cofactor synthase
   Molybdenum cofactor + Adenylated molybdopterin => AMP + Bis-molybdenum cofactor + Copper  (cytosol)
   Genes: moeA [SFxv_0847]

86. Bis-molybdopterin guanine dinucleotide synthase (single GDP)
   Bis-molybdenum cofactor + GTP + H+ => Bis-molybdopterin mono-guanine dinucleotide + Diphosphate  (cytosol)
   Genes: mobA [SFxv_4283] or (mobA [SFxv_4283] and mobB [SFxv_4282])

87. Bis-molybdopterin guanine dinucleotide synthase
   Bis-molybdopterin mono-guanine dinucleotide + GTP + H+ => Bis-molybdopterin guanine dinucleotide + Diphosphate  (cytosol)
   Genes: mobA [SFxv_4283] or (mobA [SFxv_4283] and mobB [SFxv_4282])

88. Molybdenum cofactor synthase
   2 H+ + Molybdate + Adenylated molybdopterin => AMP + Copper + H2O + Molybdenum cofactor  (cytosol)
   Genes: moeA [SFxv_0847]

89. Molybdopterin guanine dinucleotide synthase
   GTP + H+ + Molybdenum cofactor => Molybdopterin guanine dinucleotide + Diphosphate  (cytosol)
   Genes: mobA [SFxv_4283] or (mobA [SFxv_4283] and mobB [SFxv_4282])

90. Tungsten pterin cofactor synthase
   2 H+ + Adenylated molybdopterin + Tungstate => AMP + Copper + H2O + Tungsten binding cofactor  (cytosol)
   Genes: moeA [SFxv_0847]

91. Thiazole phosphate synthesis
   ATP + L-Cysteine + 1-deoxy-D-xylulose 5-phosphate + L-Tyrosine => 4-Hydroxy-benzyl alcohol + 4-Methyl-5-(2-phosphoethyl)-thiazole + L-Alanine + AMP + CO2 + H2O + H+ + Diphosphate  (cytosol)
   Genes: iscS [SFxv_2833] and thiF [SFxv_4431] and (thiH [SFxv_4429] and thiG [SFxv_4430]) and thiI [SFxv_0400] and thiS

92. Gamma-glutamylcysteine synthetase, EC 6.3.2.2
   ATP + L-Cysteine + L-Glutamate => ADP + Gamma-L-Glutamyl-L-cysteine + H+ + Phosphate  (cytosol)
   Genes: gshA [SFxv_2979]

93. Glutathione synthetase, EC 6.3.2.3
   ATP + Gamma-L-Glutamyl-L-cysteine + Glycine => ADP + Reduced glutathione + H+ + Phosphate  (cytosol)
   Genes: gshB [SFxv_3219]

94. Formaldehyde glutathione ligase (spontaneous), EC 4.4.1.22
   Formaldehyde + Reduced glutathione <=> Hydroxymethylglutathione  (cytosol)
   Genes: none (spontaneous)

95. Glutathione oxidoreductase, EC 1.8.1.7
   Oxidized glutathione + H+ + NADPH <=> 2 Reduced glutathione + NADP+  (cytosol)
   Genes: gor [SFxv_3848]

96. Glutamyl-tRNA synthetase, EC 6.1.1.17, 6.1.1.24
   ATP + L-Glutamate + TRNA (Glu) => AMP + L-Glutamyl-tRNA(Glu) + Diphosphate  (cytosol)
   Genes: gltX [SFxv_2710]

97. Glutamyl-tRNA reductase, EC 1.2.1.70
   L-Glutamyl-tRNA(Glu) + H+ + NADPH => L-Glutamate 1-semialdehyde + NADP+ + TRNA (Glu)  (cytosol)
   Genes: hemA [SFxv_1385]

98. Glutamate-1-semialdehyde aminotransferase, EC 5.4.3.8
   L-Glutamate 1-semialdehyde <=> 5-Amino-4-oxopentanoate  (cytosol)
   Genes: hemL [SFxv_0154]

99. Porphobilinogen synthase, EC 4.2.1.24
   2 5-Amino-4-oxopentanoate => 2 H2O + H+ + Porphobilinogen  (cytosol)
   Genes: hemB [SFxv_0263]

100. Hydroxymethylbilane synthase, EC 2.5.1.61, 4.3.1.8
   H2O + 4 Porphobilinogen => Hydroxymethylbilane + 4 Ammonium  (cytosol)
   Genes: hemC [SFxv_4225]

101. Uroporphyrinogen-III synthase, EC 4.2.1.75
   Hydroxymethylbilane => H2O + Uroporphyrinogen III  (cytosol)
   Genes: hemD [SFxv_4224]

102. Uroporphyrinogen methyltransferase, EC 2.1.1.107
   2 S-Adenosyl-L-methionine + Uroporphyrinogen III => 2 S-Adenosyl-L-homocysteine + Dihydrosirohydrochlorin + H+  (cytosol)
   Genes: hemX [SFxv_4223] or cysG [SFxv_3698]